Curated chemical-gene interactions, Comparative Toxicogenomics Database
Organism: Mus musculus

Interactions in context:
- the compound inhibits the reaction [IL4 protein results in increased expression of and results in increased secretion of CCL11 protein] (PMID 25111027)
- the compound inhibits the reaction [IL4 protein results in increased expression of CCL11 mRNA] (PMID 25111027)
- the compound promotes the reaction [lipopolysaccharide, E coli O55-B5 results in increased expression of IL10 protein] (PMID 24487736)
- the compound inhibits the reaction [IL4 protein results in increased phosphorylation of STAT6 protein] (PMID 25111027)
- the compound inhibits the reaction [lipopolysaccharide, E coli O55-B5 results in increased expression of IL6 protein] (PMID 24487736)
- the compound inhibits the reaction [lipopolysaccharide, E coli O55-B5 results in increased expression of MPO protein] (PMID 24487736)
- the compound inhibits the reaction [lipopolysaccharide, E coli O55-B5 results in increased phosphorylation of and results in increased degradation of NFKBIA protein] (PMID 24487736)
- the compound inhibits the reaction [lipopolysaccharide, E coli O55-B5 results in increased phosphorylation of RELA protein] (PMID 24487736)
- the compound inhibits the reaction [lipopolysaccharide, E coli O55-B5 results in increased expression of TNF protein] (PMID 24487736)

Effects on cell and tissue processes:
- the compound inhibits the reaction [lipopolysaccharide, E coli O55-B5 results in increased positive regulation of macrophage chemotaxis], in Lung (PMID 24487736)
- the compound inhibits the reaction [lipopolysaccharide, E coli O55-B5 results in increased positive regulation of neutrophil extravasation], in Lung (PMID 24487736)
- the compound inhibits the reaction [lipopolysaccharide, E coli O55-B5 results in increased positive regulation of reactive oxygen species biosynthetic process], in Lung (PMID 24487736)
- the compound inhibits the reaction [lipopolysaccharide, E coli O55-B5 results in decreased positive regulation of superoxide dismutase activity], in Lung (PMID 24487736)

Compound: Synephrine (MeSH D013578)
